Reaction catalysed:
- holo-[peptidyl-carrier protein] + L-tryptophan + ATP = L-tryptophyl-[peptidyl-carrier protein] + AMP + diphosphate
Rhea reactions: holo-[peptidyl-carrier protein] + L-tryptophan + ATP = L-tryptophyl-[peptidyl-carrier protein] + AMP + diphosphate (RHEA:61788)

This is EC 6.2.1.73, L-tryptophan--[L-tryptophyl-carrier protein] ligase.
Class: Ligases (EC 6.-.-.-) > Forming carbon-sulfur bonds (EC 6.2.-.-) > Acid--thiol ligases (EC 6.2.1.-)
Comments:
- The adenylation domain of the enzyme catalyzes the activation of L-tryptophan to (L-tryptophyl)adenylate, followed by the transfer of the activated compound to the free thiol of a phosphopantetheine arm of a peptidyl-carrier protein domain.
- The peptidyl-carrier protein domain may be part of the same protein, or of a different protein.
- This activity is often found as part of a larger non-ribosomal peptide synthase.
